Causal activity model. Organism: Danio rerio.

1. activity of tjp1b [PMID 35855444]
   is causally upstream of or within synapse assembly [PMID 35855444]
Other statements:
- molecular_function
- synapse assembly
- tjp1b

Gene products: tjp1b

Model: Synapse assembly enabled by tjp1b Drer